Caption: TGR5 in atherosclerosis. After using TGR5 receptor agonists (such as INT-777) treated cells, macrophages reduce the production of circulating factors and uptake of oxidized LDL via TGR5-induced cAMP signaling pathway and subsequent NF-κB inhibition, which may contribute to its anti-atherosclerotic effect
Paper: Takeda G protein–coupled receptor 5 (TGR5): an attractive therapeutic target for aging-related cardiovascular diseases. Yufeng He, et al. Front Pharmacol. 2025;16(NA). PMC11966115, F1
Pathway figure: TGR5 in atherosclerosis
